OTUB2: innate immunity interactions
Curated in InnateDB. Organism: Homo sapiens.

OTUB2 interacts with NMRAL1 (physical association). anti tag coimmunoprecipitation, epithelial cell, embryonic kidney cell line, PMID 24763515; affinity chromatography technology, PMID 24763515